Reaction: beta-L-rhamnose + alpha-D-galacturonate-[rhamnogalacturonan I oligosaccharide] = alpha-L-rhamnoside + H2O
Not balanced or not checked.
Compounds:
- beta-L-rhamnose (MNXM5074; chebi:27586), C6H12O5, charge 0, SMILES C[C@@H]1O[C@H](O)[C@H](O)[C@H](O)[C@H]1O
- alpha-D-galacturonate-[rhamnogalacturonan I oligosaccharide] (MNXM8493; metacycM:D-galacturonate-rhamnogalacturonan), C6H8O7*, charge -1, SMILES [*]O[C@H]1O[C@H](C(=O)[O-])[C@H](O)[C@H](O)[C@H]1O
- alpha-L-rhamnoside (MNXM735758; chebi:27848), C6H11O5*, charge 0, SMILES [*]O[C@@H]1O[C@@H](C)[C@H](O)[C@@H](O)[C@H]1O
- H2O (WATER; mnx:WATER), H2O, charge 0, SMILES [H]O[H]

The same reaction in each source database:
- MetaCyc: alpha-L-rhamnose-[rhamnogalacturonan I oligosaccharide] + H2O => beta-L-rhamnopyranose + alpha-D-galacturonate-[rhamnogalacturonan I oligosaccharide]

Names: rhamnogalacturonan rhamnohydrolase
EC numbers: 3.2.1.174 (rhamnogalacturonan rhamnohydrolase)
Source identifiers: MetaCyc RXN-12176
MetaNetX MNXR117395
